Oprm1: innate immunity interactions
Curated in InnateDB. Organism: Mus musculus.

- GASP physically associates with Oprm1 (physical association). pull down, PMID 15452121